Pathway figure: mTORC1 and mTORC2
Paper: Mechanistic Target of Rapamycin Pathway in Epileptic Disorders. Jang Keun Kim, et al. J Korean Neurosurg Soc. 2019 May;62(3):272-287. PMC6514310, Fig. 1
Automatic matches of the figure's words to Homo sapiens gene names (unchecked): DEPTOR, MLST8, MTOR, RICTOR

Caption: mTORC1 and mTORC2. A : The components of mTORC1 and respective binding site on mTOR. B : The components of mTORC2 and respective binding site on mTOR. PRAS40 : proline-rich Akt substrate of 40 kDa, Raptor : regulatory protein associated with mTOR, FKBP12 : FK506 binding protein 12, Deptor : DEP domain-containing mTORinteracting protein, mLST8 : mammalian lethal with Sec13 protein 8, mTOR : mechanistic target of rapamycin, mTORC1 : mTOR complex 1, mSin1 : mammalian stress-activated protein kinase-interacting protein, Rictor : rapamycin-insensitive companion of mammalian target of rapamycin, mTORC2 : mTOR complex 2.
